# S1RA
Type: chemical
Organism: Homo sapiens
Identifier: CID:44247568

Targets:
S1RA (chemical) down-regulates the activity of SIGMAR1 by chemical inhibition. PMID 22784008